ACSL4 (Long-chain-fatty-acid--CoA ligase 4, O60488, 1), Homo sapiens

Lipid metabolism enzyme curated in SwissLipids (SLP:000000515). Curated reactions: 2.

1. CoA + ATP + hexadecanoate => hexadecanoyl-CoA + diphosphate + AMP (RHEA:30752)
2. ATP + (E)-hexadec-2-enoate + CoA => AMP + (2E)-hexadecenoyl-CoA + diphosphate (RHEA:36140)